Regulator: HSPA8 (heat shock protein family A (Hsp70) member 8)
Species: Homo sapiens
Database: CollecTRI2
Regulator class: candidate transcription cofactor
Content: signed links from curated resources and from text mining of abstracts (ExTRI2); counts in brackets are statements of an increase or a decrease

Activated targets (41):
- RAC1 (Rac family small GTPase 1): ExTRI2 (2 up, 0 down); PMID 26323693
- MANF (mesencephalic astrocyte derived neurotrophic factor): ExTRI2; PMID 24462098
- IL2RA (interleukin 2 receptor subunit alpha): ExTRI2; PMID 33847413
- ABCB1 (ATP binding cassette subfamily B member 1): ExTRI2; PMID 7545169
- USP14 (ubiquitin specific peptidase 14): ExTRI2; PMID 31901637
- THBS1 (thrombospondin 1): ExTRI2; PMID 36008860
- SLC25A11 (solute carrier family 25 member 11): ExTRI2; PMID 19143589
- NUCLEOLIN (nucleolin multifunctional protein): ExTRI2; PMID 22743058
- CDKN1B (cyclin dependent kinase inhibitor 1B): ExTRI2; PMID 22080865
- VSTM4 (V-set and transmembrane domain containing 4): ExTRI2; PMID 33926391
- OTC (ornithine transcarbamylase): ExTRI2; PMID 8887640
- TLR4 (toll like receptor 4): ExTRI2; PMID 20478717
- MYOG (myogenin): ExTRI2; PMID 31807532
- APOB (apolipoprotein B): ExTRI2; PMID 14559896
- CLCN1 (chloride voltage-gated channel 1): ExTRI2; PMID 27580824
- GPX4 (glutathione peroxidase 4): ExTRI2; PMID 36745032
- RANBP9 (RAN binding protein 9): ExTRI2; PMID 29016855
- ABL1 (ABL proto-oncogene 1, non-receptor tyrosine kinase): ExTRI2 (2 up, 0 down); PMID 34157313
- PHLDA2 (pleckstrin homology like domain family A member 2): ExTRI2; PMID 37474643
- MYOD1 (myogenic differentiation 1): ExTRI2; PMID 31807532
- DNAH8 (dynein axonemal heavy chain 8): ExTRI2 (3 up, 1 down); PMID 15273304, 8702658, 15292236, 11133993
- PRKDC (protein kinase, DNA-activated, catalytic subunit): ExTRI2; PMID 30922135
- AQP2 (aquaporin 2): ExTRI2; PMID 29145196
- CLCN2 (chloride voltage-gated channel 2): ExTRI2 (2 up, 0 down); PMID 34070744, 31506297
- TH (tyrosine hydroxylase): ExTRI2 (2 up, 0 down); PMID 27365397
- AKT1 (AKT serine/threonine kinase 1): ExTRI2; PMID 21565169
- FAU (FAU ubiquitin like and ribosomal protein S30 fusion): ExTRI2 (3 up, 0 down); PMID 36590871, 34773179
- HSPA4 (heat shock protein family A (Hsp70) member 4): ExTRI2 (4 up, 2 down); PMID 11028921, 24606454, 7563240, 16239242, 18215318, 24736948, 21832061
- SLC7A11 (solute carrier family 7 member 11): ExTRI2; PMID 36745032
- RHOB (ras homolog family member B): ExTRI2; PMID 33926391
- CD44 (CD44 molecule (IN blood group)): ExTRI2; PMID 37715221
- ARRB1 (arrestin beta 1): ExTRI2; PMID 34582004
- EIF2A (eukaryotic translation initiation factor 2A): ExTRI2; PMID 11888292
- PIK3R1 (phosphoinositide-3-kinase regulatory subunit 1): ExTRI2; PMID 20018937
- CCL2 (C-C motif chemokine ligand 2): ExTRI2 (2 up, 0 down); PMID 19448144
- AGO2 (argonaute RISC catalytic component 2): ExTRI2; PMID 23485552
- HSPA1B (heat shock protein family A (Hsp70) member 1B): ExTRI2 (2 up, 1 down); PMID 27320859, 9009141, 11201234
- CCND1 (cyclin D1): ExTRI2; PMID 12588994, 31253784, 25527454, 18537972
- SERPINH1 (serpin family H member 1): ExTRI2; PMID 21038850
- DICER1 (dicer 1, ribonuclease III): ExTRI2; PMID 34761184
- MBP (myelin basic protein): ExTRI2 (4 up, 0 down); PMID 9482255, 8734434

Repressed targets (58):
- ARHGEF2 (Rho/Rac guanine nucleotide exchange factor 2): ExTRI2; PMID 15802271
- ASIC2 (acid sensing ion channel subunit 2): ExTRI2 (1 up, 3 down); PMID 18310515, 17878160
- AURKA (aurora kinase A): ExTRI2 (0 up, 2 down); PMID 23333597
- CASP1 (caspase 1): ExTRI2 (1 up, 4 down); PMID 31597739
- CASP3 (caspase 3): ExTRI2 (0 up, 3 down); PMID 37771276, 27324700, 20458509
- CCL5 (C-C motif chemokine ligand 5): ExTRI2; PMID 34773179
- CCN2 (cellular communication network factor 2): ExTRI2; PMID 27320859
- CD38 (CD38 molecule): ExTRI2; PMID 30670591
- CDH1 (cadherin 1): ExTRI2 (3 up, 2 down); PMID 32336545
- CFTR (CF transmembrane conductance regulator): ExTRI2 (4 up, 4 down); PMID 32144307, 9325249, 10075921, 16207813, 19389632, 31408507, 15141088, 28855508 and 6 more
- CIDEC (cell death inducing DFFA like effector c): ExTRI2; PMID 25315694
- EIF2AK1 (eukaryotic translation initiation factor 2 alpha kinase 1): ExTRI2 (1 up, 5 down); PMID 9738893, 10454533, 11689689
- ENO1 (enolase 1): ExTRI2; PMID 21958194
- GAPDH (glyceraldehyde-3-phosphate dehydrogenase): ExTRI2; PMID 9083024
- GPHN (gephyrin): ExTRI2 (0 up, 2 down); PMID 21209184
- HIF1A (hypoxia inducible factor 1 subunit alpha): ExTRI2; PMID 23457305
- HSF1 (heat shock transcription factor 1): ExTRI2 (1 up, 1 down); PMID 16050811, 32490574, 28980748
- HSP90AA1 (heat shock protein 90 alpha family class A member 1): ExTRI2 (1 up, 1 down); PMID 24606454, 24736948
- ICAM1 (intercellular adhesion molecule 1): ExTRI2 (0 up, 2 down); PMID 20478717
- IFNB1 (interferon beta 1): ExTRI2; PMID 23636689
- IL6 (interleukin 6): ExTRI2 (1 up, 1 down); PMID 35307784, 32521457
- ITGB1 (integrin subunit beta 1): ExTRI2 (0 up, 3 down); PMID 32104080
- KCNA5 (potassium voltage-gated channel subfamily A member 5): ExTRI2 (0 up, 2 down); PMID 26232501
- KCNH2 (potassium voltage-gated channel subfamily H member 2): ExTRI2 (0 up, 2 down); PMID 21881236, 21183741, 27998983
- LALBA (lactalbumin alpha): ExTRI2; PMID 9083024
- MAPK8 (mitogen-activated protein kinase 8): ExTRI2; PMID 27324700, 10982831
- MAPT (microtubule associated protein tau): ExTRI2; PMID 32712350, 25864199
- MAVS (mitochondrial antiviral signaling protein): ExTRI2; PMID 23636689
- MCF2 (MCF.2 cell line derived transforming sequence): ExTRI2; PMID 15802271
- MDM2 (MDM2 proto-oncogene): ExTRI2 (0 up, 2 down); PMID 20540933
- MEF2A (myocyte enhancer factor 2A): ExTRI2; PMID 31346037
- MEF2D (myocyte enhancer factor 2D): ExTRI2; PMID 21591930, 31346037
- MLLT11 (MLLT11 transcription factor 7 cofactor): ExTRI2; PMID 24880125
- MMP2 (matrix metallopeptidase 2): ExTRI2 (1 up, 1 down); PMID 34582004, 32521457
- MMP9 (matrix metallopeptidase 9): ExTRI2 (1 up, 1 down); PMID 34582004, 32521457
- NLRP3 (NLR family pyrin domain containing 3): ExTRI2; PMID 36521284
- NMT1 (N-myristoyltransferase 1): ExTRI2; PMID 18178842, 17549352, 15156568
- NOS2 (nitric oxide synthase 2): ExTRI2; PMID 32521457
- NPC1 (NPC intracellular cholesterol transporter 1): ExTRI2; PMID 24891511
- PKM (pyruvate kinase M1/2): ExTRI2; PMID 24658033
- PRKCA (protein kinase C alpha): ExTRI2; PMID 23900841
- SCNN1A (sodium channel epithelial 1 subunit alpha): ExTRI2 (0 up, 2 down); PMID 16585520
- SKP2 (S-phase kinase associated protein 2): ExTRI2; PMID 22080865
- SLC18A2 (solute carrier family 18 member A2): ExTRI2 (0 up, 2 down); PMID 19457116
- SLC6A3 (solute carrier family 6 member 3): ExTRI2; PMID 33049353
- SNAI2 (snail family transcriptional repressor 2): ExTRI2; PMID 32336545
- SNCA (synuclein alpha): ExTRI2 (1 up, 4 down); PMID 27133439, 32712350, 28042771, 25207598, 22482021, 32430178
- SOD1 (superoxide dismutase 1): ExTRI2; PMID 32712350
- SQSTM1 (sequestosome 1): ExTRI2; PMID 36481701
- STK11 (serine/threonine kinase 11): ExTRI2; PMID 21860411
- TARDBP (TAR DNA binding protein): ExTRI2; PMID 31663379
- TNF (tumor necrosis factor): ExTRI2 (1 up, 5 down); PMID 20478717, 34773179, 32521457, 20581007
- TPX2 (TPX2 microtubule nucleation factor): ExTRI2 (0 up, 3 down); PMID 23333597, 24590455
- TRPV1 (transient receptor potential cation channel subfamily V member 1): ExTRI2 (1 up, 4 down); PMID 37947174, 27558883
- TWIST1 (twist family bHLH transcription factor 1): ExTRI2; PMID 32336545
- YY1 (YY1 transcription factor): ExTRI2; PMID 31807532
- ZEB1 (zinc finger E-box binding homeobox 1): ExTRI2; PMID 32336545
- ZEB2 (zinc finger E-box binding homeobox 2): ExTRI2; PMID 32336545

Targets with no sign in the literature, given a positive sign by the database's default rules (33):
- INSR (insulin receptor): ExTRI2; PMID 8561776
- ATXN1 (ataxin 1): ExTRI2; PMID 17540008
- IGF2R (insulin like growth factor 2 receptor): ExTRI2; PMID 19874558
- BBC3 (BCL2 binding component 3): ExTRI2; PMID 31276277
- PLEKHG4 (pleckstrin homology and RhoGEF domain containing G4): ExTRI2; PMID 23572525
- GRM7 (glutamate metabotropic receptor 7): ExTRI2; PMID 37141858
- WNT3 (Wnt family member 3): ExTRI2; PMID 22155526
- PTP4A2 (protein tyrosine phosphatase 4A2): ExTRI2; PMID 36182990
- VDR (vitamin D receptor): ExTRI2; PMID 16141393
- NR3C1 (nuclear receptor subfamily 3 group C member 1): ExTRI2; PMID 11101523
- TFAP2A (transcription factor AP-2 alpha): ExTRI2; PMID 37926156
- GALNS (galactosamine (N-acetyl)-6-sulfatase): ExTRI2; PMID 15972823
- DCTN6 (dynactin subunit 6): ExTRI2; PMID 26481195
- MYBPC3 (myosin binding protein C3): ExTRI2; PMID 29875314
- SNAP25 (synaptosome associated protein 25): ExTRI2; PMID 29167402
- RYR2 (ryanodine receptor 2): ExTRI2; PMID 23404999
- MC4R (melanocortin 4 receptor): ExTRI2; PMID 21719532
- TP53 (tumor protein p53): ExTRI2; PMID 11810765
- BCL2L11 (BCL2 like 11): ExTRI2; PMID 17218274
- FOS (Fos proto-oncogene, AP-1 transcription factor subunit): ExTRI2; PMID 9585183
- NFATC1 (nuclear factor of activated T cells 1): ExTRI2; PMID 36434268
- ACSL4 (acyl-CoA synthetase long chain family member 4): ExTRI2; PMID 35325805
- ASIC1 (acid sensing ion channel subunit 1): ExTRI2; PMID 18310515
- DNAJC5 (DnaJ heat shock protein family (Hsp40) member C5): ExTRI2; PMID 29531792, 15972823
- DNAJC6 (DnaJ heat shock protein family (Hsp40) member C6): ExTRI2; PMID 23710728
- HNF1A (HNF1 homeobox A): ExTRI2; PMID 34926330
- LAMP2 (lysosome associated membrane protein 2): ExTRI2; PMID 37524243
- PEBP1 (phosphatidylethanolamine binding protein 1): ExTRI2; PMID 25104559
- B4GALT5 (beta-1,4-galactosyltransferase 5): ExTRI2; PMID 30607818
- E2F1 (E2F transcription factor 1): ExTRI2; PMID 16734427
- DNAJA2 (DnaJ heat shock protein family (Hsp40) member A2): ExTRI2; PMID 37670029
- TRIO (trio Rho guanine nucleotide exchange factor): ExTRI2; PMID 26323693
- TPT1 (tumor protein, translationally-controlled 1): ExTRI2; PMID 28110910
